Pathway: Phenylalanine, tyrosine and tryptophan biosynthesis
KEGG reference pathway map00400
Class: Metabolism > Amino acid metabolism

Shikimate pathway, phosphoenolpyruvate + erythrose-4P => chorismate (module M00022):
Step 1: Phosphoenolpyruvate + D-Erythrose 4-phosphate => 2-Dehydro-3-deoxy-D-arabino-heptonate 7-phosphate. Reaction R01826: Phosphoenolpyruvate + D-Erythrose 4-phosphate + H2O <=> 2-Dehydro-3-deoxy-D-arabino-heptonate 7-phosphate + Orthophosphate [EC 2.5.1.54]. Catalysed by 3-deoxy-7-phosphoheptulonate synthase (aroF, aroG, K01626); 3-deoxy-7-phosphoheptulonate synthase (AROA2, aroA, K03856); 3-deoxy-7-phosphoheptulonate synthase / chorismate mutase (aroG, aroA, K13853). Genes: budding yeast ARO4, ARO3; Arabidopsis AT1G22410, DHS2, DHS1; E. coli aroG, aroH, aroF.
Step 2: 2-Dehydro-3-deoxy-D-arabino-heptonate 7-phosphate => 3-Dehydroquinate. Reaction R03083: 2-Dehydro-3-deoxy-D-arabino-heptonate 7-phosphate <=> 3-Dehydroquinate + Orthophosphate [EC 4.2.3.4]. Catalysed by 3-dehydroquinate synthase (aroB, K01735); shikimate kinase / 3-dehydroquinate synthase (aroKB, K13829); pentafunctional AROM polypeptide (ARO1, K13830). Genes: budding yeast ARO1; Arabidopsis AT5G66120; E. coli aroB.
Step 3: 3-Dehydroquinate <=> 3-Dehydroshikimate. Reaction R03084: 3-Dehydroquinate <=> 3-Dehydroshikimate + H2O [EC 4.2.1.10]. Catalysed by 3-dehydroquinate dehydratase I (aroD, K03785); 3-dehydroquinate dehydratase II (aroQ, qutE, K03786); pentafunctional AROM polypeptide (ARO1, K13830); 3-dehydroquinate dehydratase / shikimate dehydrogenase (aroDE, DHQ-SDH, K13832). Genes: budding yeast ARO1; Arabidopsis MEE32; E. coli aroD.
Step 4: 3-Dehydroshikimate <=> Shikimate. Reaction R02413: Shikimate + NADP+ <=> 3-Dehydroshikimate + NADPH + H+ [EC 1.1.1.25, 1.1.1.282]. Catalysed by shikimate dehydrogenase (aroE, K00014); quinate/shikimate dehydrogenase (ydiB, K05887); pentafunctional AROM polypeptide (ARO1, K13830); 3-dehydroquinate dehydratase / shikimate dehydrogenase (aroDE, DHQ-SDH, K13832). Genes: budding yeast ARO1; Arabidopsis MEE32; E. coli aroE, ydiB.
Step 5: Shikimate => Shikimate 3-phosphate. Reaction R02412: ATP + Shikimate <=> ADP + Shikimate 3-phosphate [EC 2.7.1.71]. Catalysed by shikimate kinase (aroK, aroL, K00891); shikimate kinase / 3-dehydroquinate synthase (aroKB, K13829); pentafunctional AROM polypeptide (ARO1, K13830). Genes: budding yeast ARO1; Arabidopsis SK1, SK2; E. coli aroL, aroK.
Step 6: Shikimate 3-phosphate <=> 5-O-(1-Carboxyvinyl)-3-phosphoshikimate. Reaction R03460: Phosphoenolpyruvate + Shikimate 3-phosphate <=> Orthophosphate + 5-O-(1-Carboxyvinyl)-3-phosphoshikimate [EC 2.5.1.19]. Catalysed by 3-phosphoshikimate 1-carboxyvinyltransferase (aroA, K00800); pentafunctional AROM polypeptide (ARO1, K13830); cyclohexadieny/prephenate dehydrogenase / 3-phosphoshikimate 1-carboxyvinyltransferase (K24018). Genes: budding yeast ARO1; Arabidopsis AT1G48860, AT2G45300; E. coli aroA.
Step 7: 5-O-(1-Carboxyvinyl)-3-phosphoshikimate => Chorismate. Reaction R01714: 5-O-(1-Carboxyvinyl)-3-phosphoshikimate <=> Chorismate + Orthophosphate [EC 4.2.3.5]. Catalysed by chorismate synthase (aroC, K01736). Genes: budding yeast ARO2; Arabidopsis EMB1144; E. coli aroC.

Tryptophan biosynthesis, chorismate => tryptophan (module M00023):
Step 1: Chorismate => Anthranilate. Reaction R00985: Chorismate + Ammonia <=> Anthranilate + Pyruvate + H2O [EC 4.1.3.27]. Catalysed by anthranilate synthase / indole-3-glycerol phosphate synthase (TRP3, K01656); anthranilate synthase component I (trpE, K01657); anthranilate synthase component II (trpG, K01658); anthranilate synthase/phosphoribosyltransferase (trpGD, K13497); anthranilate synthase / indole-3-glycerol phosphate synthase / phosphoribosylanthranilate isomerase (TRP1, K13501); anthranilate synthase (trpEG, K13503). Genes: budding yeast TRP3, TRP2; Arabidopsis ASA2, AT3G55870, ASA1, AT1G24807, AT1G24909, AT1G25083, AT1G25155, ASB1, AT5G57890; E. coli trpE, trpD. Alternatively: Reaction R00986: Chorismate + L-Glutamine <=> Anthranilate + Pyruvate + L-Glutamate [EC 4.1.3.27]. Catalysed by anthranilate synthase / indole-3-glycerol phosphate synthase (TRP3, K01656); anthranilate synthase component I (trpE, K01657); anthranilate synthase component II (trpG, K01658); anthranilate synthase/phosphoribosyltransferase (trpGD, K13497); anthranilate synthase / indole-3-glycerol phosphate synthase / phosphoribosylanthranilate isomerase (TRP1, K13501); anthranilate synthase (trpEG, K13503). Genes: budding yeast TRP3, TRP2; Arabidopsis ASA2, AT3G55870, ASA1, AT1G24807, AT1G24909, AT1G25083, AT1G25155, ASB1, AT5G57890; E. coli trpE, trpD.
Step 2: Anthranilate <=> N-(5-Phospho-D-ribosyl)anthranilate. Reaction R01073: N-(5-Phospho-D-ribosyl)anthranilate + Diphosphate <=> Anthranilate + 5-Phospho-alpha-D-ribose 1-diphosphate [EC 2.4.2.18]. Catalysed by anthranilate phosphoribosyltransferase (trpD, K00766); anthranilate synthase/phosphoribosyltransferase (trpGD, K13497). Genes: budding yeast TRP4; Arabidopsis TRP1; E. coli trpD.
Step 3: Reaction R03509: N-(5-Phospho-D-ribosyl)anthranilate <=> 1-(2-Carboxyphenylamino)-1-deoxy-D-ribulose 5-phosphate [EC 5.3.1.24]. Catalysed by phosphoribosylanthranilate isomerase (trpF, K01817); indole-3-glycerol phosphate synthase / phosphoribosylanthranilate isomerase (trpCF, K13498); anthranilate synthase / indole-3-glycerol phosphate synthase / phosphoribosylanthranilate isomerase (TRP1, K13501); phosphoribosyl isomerase A (priA, K24017). Genes: budding yeast TRP1; Arabidopsis PAI1, PAI3, PAI2; E. coli trpC.
Step 4: 1-(2-Carboxyphenylamino)-1-deoxy-D-ribulose 5-phosphate <=> Indoleglycerol phosphate. Reaction R03508: 1-(2-Carboxyphenylamino)-1-deoxy-D-ribulose 5-phosphate <=> Indoleglycerol phosphate + CO2 + H2O [EC 4.1.1.48]. Catalysed by indole-3-glycerol phosphate synthase (trpC, K01609); anthranilate synthase / indole-3-glycerol phosphate synthase (TRP3, K01656); indole-3-glycerol phosphate synthase / phosphoribosylanthranilate isomerase (trpCF, K13498); anthranilate synthase / indole-3-glycerol phosphate synthase / phosphoribosylanthranilate isomerase (TRP1, K13501). Genes: budding yeast TRP3; Arabidopsis AT2G04400, AT5G48220; E. coli trpC.
Step 5: Indoleglycerol phosphate <=> L-Tryptophan. Reaction R02722: L-Serine + Indoleglycerol phosphate <=> L-Tryptophan + D-Glyceraldehyde 3-phosphate + H2O [EC 4.2.1.20]. Catalysed by tryptophan synthase (TRP, K01694); tryptophan synthase alpha chain (trpA, K01695); tryptophan synthase beta chain (trpB, K01696); tryptophan synthase beta chain (trpB, K06001). Genes: budding yeast TRP5; Arabidopsis TSA1, AT4G02610, TSB2, AT5G28237, TSB1, TSBtype2; E. coli trpA, trpB.

Phenylalanine biosynthesis, chorismate => phenylpyruvate => phenylalanine (module M00024):
Step 1: Reaction R01715: Chorismate <=> Prephenate [EC 5.4.99.5]. Catalysed by chorismate mutase (K01850); chorismate mutase (tyrA1, K04092); chorismate mutase (pheA1, K04093); chorismate mutase (AROA1, aroA, K04516); chorismate mutase (aroH, K06208); chorismate mutase (pheB, K06209); 3-deoxy-7-phosphoheptulonate synthase / chorismate mutase (aroG, aroA, K13853); chorismate mutase / prephenate dehydratase (pheA, K14170); chorismate mutase / prephenate dehydrogenase (tyrA, K14187). Genes: budding yeast ARO7; Arabidopsis CM3, CM1, CM2; E. coli pheA, tyrA.
Step 2: Prephenate => Phenylpyruvate. Reaction R01373: Prephenate <=> Phenylpyruvate + H2O + CO2 [EC 4.2.1.51, 4.2.1.91]. Catalysed by cyclohexadienyl dehydratase (pheC, K01713); prephenate dehydratase (pheA2, K04518); arogenate/prephenate dehydratase (ADT, PDT, K05359); chorismate mutase / prephenate dehydratase (pheA, K14170). Genes: budding yeast PHA2; Arabidopsis ADT6, ADT1, PD1, ADT2, ADT4, ADT5; E. coli pheA.
Step 3: Phenylpyruvate <=> L-Phenylalanine. Reaction R00694: L-Phenylalanine + 2-Oxoglutarate <=> Phenylpyruvate + L-Glutamate [EC 2.6.1.1, 2.6.1.5, 2.6.1.57, 2.6.1.9]. Catalysed by aspartate aminotransferase, chloroplastic (ASP5, K00811); aspartate aminotransferase (aspB, K00812); aspartate aminotransferase (aspC, K00813); tyrosine aminotransferase (TAT, K00815); histidinol-phosphate aminotransferase (hisC, K00817); aromatic-amino-acid transaminase (tyrB, K00832); aromatic amino acid aminotransferase I / 2-aminoadipate transaminase (ARO8, K00838); aromatic amino acid aminotransferase II (ARO9, K05821); aspartate aminotransferase (yhdR, K11358); aspartate aminotransferase, cytoplasmic (GOT1, AAT2, K14454); aspartate aminotransferase, mitochondrial (GOT2, K14455); bifunctional aspartate aminotransferase and glutamate/aspartate-prephenate aminotransferase (PAT, AAT, K15849). Genes: human TAT, GOT1L1, GOT1, GOT2; budding yeast HIS5, ARO8, ARO9, AAT2, AAT1; Arabidopsis ASP5, TAT3, AT4G23590, AT4G28410, AT4G28420, AT5G36160, TAT7, HISN6B, HPA1, ASP4, ASP3, ASP2, ASP1, AAT; E. coli aspC, hisC, tyrB.

Tyrosine biosynthesis, chorismate => HPP => tyrosine (module M00025):
Step 1: Chorismate <=> Prephenate. Reaction R01715 (chorismate mutase, tyrA1, pheA1, AROA1, aroH, pheB, aroG, pheA, tyrA), as in step 1 of module M00024.
Step 2: Prephenate <=> 3-(4-Hydroxyphenyl)pyruvate. Reaction R01728: Prephenate + NAD+ <=> 3-(4-Hydroxyphenyl)pyruvate + CO2 + NADH + H+ [EC 1.3.1.12]. Catalysed by cyclohexadieny/prephenate dehydrogenase (tyrC, K00220); prephenate dehydrogenase (tyrA2, K04517); chorismate mutase / prephenate dehydrogenase (tyrA, K14187); cyclohexadieny/prephenate dehydrogenase / 3-phosphoshikimate 1-carboxyvinyltransferase (K24018). Genes: E. coli tyrA. Alternatively: Reaction R01730: Prephenate + NADP+ <=> 3-(4-Hydroxyphenyl)pyruvate + CO2 + NADPH + H+ [EC 1.3.1.13]. Catalysed by prephenate dehydrogenase (NADP+) (TYR1, K00211). Genes: budding yeast TYR1.
Step 3: 3-(4-Hydroxyphenyl)pyruvate <=> L-Tyrosine. Reaction R00734: L-Tyrosine + 2-Oxoglutarate <=> 3-(4-Hydroxyphenyl)pyruvate + L-Glutamate [EC 2.6.1.1, 2.6.1.5, 2.6.1.57, 2.6.1.9]. Catalysed by aspartate aminotransferase, chloroplastic (ASP5, K00811); aspartate aminotransferase (aspB, K00812); aspartate aminotransferase (aspC, K00813); tyrosine aminotransferase (TAT, K00815); histidinol-phosphate aminotransferase (hisC, K00817); aromatic-amino-acid transaminase (tyrB, K00832); aromatic amino acid aminotransferase I / 2-aminoadipate transaminase (ARO8, K00838); aromatic amino acid aminotransferase II (ARO9, K05821); aspartate aminotransferase (yhdR, K11358); aspartate aminotransferase, cytoplasmic (GOT1, AAT2, K14454); aspartate aminotransferase, mitochondrial (GOT2, K14455); bifunctional aspartate aminotransferase and glutamate/aspartate-prephenate aminotransferase (PAT, AAT, K15849). Genes: human TAT, GOT1L1, GOT1, GOT2; budding yeast HIS5, ARO8, ARO9, AAT2, AAT1; Arabidopsis ASP5, TAT3, AT4G23590, AT4G28410, AT4G28420, AT5G36160, TAT7, HISN6B, HPA1, ASP4, ASP3, ASP2, ASP1, AAT; E. coli aspC, hisC, tyrB.

Tyrosine biosynthesis, chorismate => arogenate => tyrosine (module M00040):
Step 1: Chorismate <=> Prephenate. Reaction R01715 (chorismate mutase, tyrA1, pheA1, AROA1, aroH, pheB, aroG, pheA, tyrA), as in step 1 of module M00024.
Step 2: Prephenate => L-Arogenate. Reaction R01731: Oxaloacetate + L-Arogenate <=> L-Aspartate + Prephenate [EC 2.6.1.57, 2.6.1.78]. Catalysed by aromatic-amino-acid transaminase (tyrB, K00832); bifunctional aspartate aminotransferase and glutamate/aspartate-prephenate aminotransferase (PAT, AAT, K15849). Genes: Arabidopsis AAT; E. coli tyrB.
Step 3: L-Arogenate => L-Tyrosine. Reaction R00732: L-Arogenate + NAD+ <=> L-Tyrosine + CO2 + NADH + H+ [EC 1.3.1.43, 1.3.1.79]. Catalysed by cyclohexadieny/prephenate dehydrogenase (tyrC, K00220); cyclohexadieny/prephenate dehydrogenase / 3-phosphoshikimate 1-carboxyvinyltransferase (K24018). Alternatively: Reaction R00733: L-Arogenate + NADP+ <=> L-Tyrosine + CO2 + NADPH + H+ [EC 1.3.1.78, 1.3.1.79]. Catalysed by arogenate dehydrogenase (NADP+) (tyrAa, K15226); arogenate dehydrogenase (NADP+), plant (TYRAAT, K15227). Genes: Arabidopsis AT1G15710, AT5G34930.

Phenylalanine biosynthesis, chorismate => arogenate => phenylalanine (module M00910):
Step 1: Chorismate <=> Prephenate. Reaction R01715 (chorismate mutase, tyrA1, pheA1, AROA1, aroH, pheB, aroG, pheA, tyrA), as in step 1 of module M00024.
Step 2: Prephenate => L-Arogenate. Reaction R01731 (tyrB, PAT), as in step 2 of module M00040. Alternatively: Reaction R07276: L-Arogenate + 2-Oxoglutarate <=> Prephenate + L-Glutamate [EC 2.6.1.79]. Catalysed by bifunctional aspartate aminotransferase and glutamate/aspartate-prephenate aminotransferase (PAT, AAT, K15849). Genes: Arabidopsis AAT.
Step 3: L-Arogenate => L-Phenylalanine. Reaction R00691: L-Arogenate <=> L-Phenylalanine + H2O + CO2 [EC 4.2.1.51, 4.2.1.91]. Catalysed by cyclohexadienyl dehydratase (pheC, K01713); prephenate dehydratase (pheA2, K04518); arogenate/prephenate dehydratase (ADT, PDT, K05359); chorismate mutase / prephenate dehydratase (pheA, K14170). Genes: budding yeast PHA2; Arabidopsis ADT6, ADT1, PD1, ADT2, ADT4, ADT5; E. coli pheA.

Further reactions:
  3-Dehydroshikimate => 3,4-Dihydroxybenzoate. Reaction R01627: 3-Dehydroshikimate <=> 3,4-Dihydroxybenzoate + H2O [EC 4.2.1.118]. Catalysed by 3-dehydroshikimate dehydratase (quiC, K09483); 3-dehydroshikimate dehydratase (quiC1, QA-4, K26400).
  Shikimate <=> 3-Dehydroshikimate. Reaction R02415: Shikimate + PQQ <=> 3-Dehydroshikimate + PQQH2 [EC 1.1.5.8]. Catalysed by quinate dehydrogenase (quinone) (quiA, K05358).
  Shikimate <=> 3-Dehydroshikimate. Reaction R06847: Shikimate + NAD+ <=> 3-Dehydroshikimate + NADH + H+ [EC 1.1.1.24, 1.1.1.282]. Catalysed by quinate/shikimate dehydrogenase (ydiB, K05887); quinate/shikimate dehydrogenase (NAD+) (qsuD, K25901). Genes: E. coli ydiB.
  Chorismate => (4R,5R)-4,5-Dihydroxycyclohexa-1(6),2-diene-1-carboxylate. Reaction R10583: Chorismate + H2O <=> (4R,5R)-4,5-Dihydroxycyclohexa-1(6),2-diene-1-carboxylate + Pyruvate [EC 3.3.2.13]. Catalysed by chorismatase (fkbO, rapK, K18239).
  Chorismate => 3-Hydroxybenzoate. Reaction R10597: Chorismate <=> 3-Hydroxybenzoate + Pyruvate [EC 4.1.3.45]. Catalysed by chorismate lyase / 3-hydroxybenzoate synthase (xanB2, K18240).
  Indoleglycerol phosphate <=> Indole. Reaction R02340: Indoleglycerol phosphate <=> Indole + D-Glyceraldehyde 3-phosphate [EC 4.1.2.8, 4.2.1.20]. Catalysed by tryptophan synthase alpha chain (trpA, K01695); tryptophan synthase beta chain (trpB, K01696); tryptophan synthase beta chain (trpB, K06001). Genes: Arabidopsis TSA1, AT4G02610, TSB2, AT5G28237, TSB1, TSBtype2; E. coli trpA, trpB.
  Indole => L-Tryptophan. Reaction R00674: L-Serine + Indole <=> L-Tryptophan + H2O [EC 4.2.1.122, 4.2.1.20]. Catalysed by tryptophan synthase alpha chain (trpA, K01695); tryptophan synthase beta chain (trpB, K01696); tryptophan synthase beta chain (trpB, K06001). Genes: Arabidopsis TSA1, AT4G02610, TSB2, AT5G28237, TSB1, TSBtype2; E. coli trpA, trpB.
  Phenylpyruvate <=> L-Phenylalanine. Reaction R00692: L-Phenylalanine + Pyruvate <=> Phenylpyruvate + L-Alanine [EC 2.6.1.58]. Catalysed by aromatic amino acid aminotransferase II (ARO9, K05821). Genes: budding yeast ARO9.
  L-Phenylalanine <=> Phenylpyruvate. Reaction R00688: L-Phenylalanine + H2O + NAD+ <=> Phenylpyruvate + Ammonia + NADH + H+ [EC 1.4.1.20]. Catalysed by phenylalanine dehydrogenase (pdh, K00270).
  Phenylpyruvate => 2-Benzylmalic acid. Reaction R10500: Phenylpyruvate + Acetyl-CoA + H2O <=> 2-Benzylmalic acid + CoA [EC 2.3.3.-]. Catalysed by benzylmalate synthase (hphA, K17748).
  Reaction R10501: 2-Benzylmalic acid <=> 3-Benzylmalic acid [EC 4.2.1.-]. Catalysed by 3-benzylmalate isomerase (hphCD, K17749).
  3-Benzylmalic acid => 2-Oxo-4-phenylbutyric acid. Reaction R10502: 3-Benzylmalic acid + NAD+ <=> 2-Oxo-4-phenylbutyric acid + CO2 + NADH + H+ [EC 1.1.1.-]. Catalysed by 3-benzylmalate dehydrogenase (hphB, K17750).
  Links 2-Oxo-4-phenylbutyric acid and L-Homophenylalanine. Reaction R10503: 2-Oxo-4-phenylbutyric acid + L-Amino acid <=> L-Homophenylalanine + 2-Oxo acid [EC 2.6.1.-].
  L-Phenylalanine => Phenylpyruvate. Reaction R00689: L-Phenylalanine + H2O + Oxygen <=> Phenylpyruvate + Ammonia + Hydrogen peroxide [EC 1.4.3.2]. Catalysed by L-amino-acid oxidase (IL4I1, K03334). Genes: human IL4I1.
  L-Phenylalanine => L-Tyrosine. Reaction R01795: Tetrahydrobiopterin + L-Phenylalanine + Oxygen <=> Dihydrobiopterin + L-Tyrosine + H2O [EC 1.14.16.1]. Catalysed by phenylalanine-4-hydroxylase (phhA, PAH, K00500). Genes: human PAH.
  L-Tyrosine => 3-(4-Hydroxyphenyl)pyruvate. Reaction R00729: L-Tyrosine + H2O + Oxygen <=> 3-(4-Hydroxyphenyl)pyruvate + Ammonia + Hydrogen peroxide [EC 1.4.3.2]. Catalysed by L-amino-acid oxidase (IL4I1, K03334). Genes: human IL4I1.
  3-(4-Hydroxyphenyl)pyruvate <=> L-Tyrosine. Reaction R09830: L-Tyrosine + H2O + NAD+ <=> 3-(4-Hydroxyphenyl)pyruvate + Ammonia + NADH + H+ [EC 1.4.1.20]. Catalysed by phenylalanine dehydrogenase (pdh, K00270).
  L-Tyrosine <=> 3-(4-Hydroxyphenyl)pyruvate. Reaction R09254: L-Tyrosine + Pyruvate <=> 3-(4-Hydroxyphenyl)pyruvate + L-Alanine [EC 2.6.1.58]. Catalysed by aromatic amino acid aminotransferase II (ARO9, K05821). Genes: budding yeast ARO9.
  Quinate <=> 3-Dehydroquinate. Reaction R01872: Quinate + NAD+ <=> 3-Dehydroquinate + NADH + H+ [EC 1.1.1.24, 1.1.1.282]. Catalysed by quinate/shikimate dehydrogenase (ydiB, K05887); quinate dehydrogenase (QUTB, QA-3, K09484); quinate/shikimate dehydrogenase (NAD+) (qsuD, K25901). Genes: E. coli ydiB.
  Quinate <=> 3-Dehydroquinate. Reaction R01873: Quinate + PQQ <=> PQQH2 + 3-Dehydroquinate [EC 1.1.5.8]. Catalysed by quinate dehydrogenase (quinone) (quiA, K05358).
  Quinate <=> 3-Dehydroquinate. Reaction R06846: Quinate + NADP+ <=> 3-Dehydroquinate + NADPH + H+ [EC 1.1.1.282]. Catalysed by quinate/shikimate dehydrogenase (ydiB, K05887). Genes: E. coli ydiB.
  D-Fructose 1,6-bisphosphate => 6-Deoxy-5-ketofructose 1-phosphate. Reaction R10049: Methylglyoxal + D-Fructose 1,6-bisphosphate <=> D-Glyceraldehyde 3-phosphate + 6-Deoxy-5-ketofructose 1-phosphate [EC 2.2.1.11]. Catalysed by fructose-bisphosphate aldolase / 6-deoxy-5-ketofructose 1-phosphate synthase (K16305).
  6-Deoxy-5-ketofructose 1-phosphate + L-Aspartate 4-semialdehyde => 2-Amino-3,7-dideoxy-D-threo-hept-6-ulosonic acid. Reaction R08568: L-Aspartate 4-semialdehyde + 6-Deoxy-5-ketofructose 1-phosphate <=> 2-Amino-3,7-dideoxy-D-threo-hept-6-ulosonic acid + Hydroxypyruvaldehyde phosphate [EC 2.2.1.10]. Catalysed by fructose-bisphosphate aldolase / 2-amino-3,7-dideoxy-D-threo-hept-6-ulosonate synthase (K16306).
  2-Amino-3,7-dideoxy-D-threo-hept-6-ulosonic acid => 3-Dehydroquinate. Reaction R08569: 2-Amino-3,7-dideoxy-D-threo-hept-6-ulosonic acid + H2O + NAD+ <=> 3-Dehydroquinate + Ammonia + NADH + H+ [EC 1.4.1.24]. Catalysed by 3-dehydroquinate synthase II (K11646).
  D-Fructose 1-phosphate => 6-Deoxy-5-ketofructose 1-phosphate. Reaction R10050: Methylglyoxal + D-Fructose 1-phosphate <=> D-Glyceraldehyde + 6-Deoxy-5-ketofructose 1-phosphate [EC 2.2.1.11]. Catalysed by fructose-bisphosphate aldolase / 6-deoxy-5-ketofructose 1-phosphate synthase (K16305).

Other compounds on the map:
  5-Phospho-alpha-D-ribose 1-diphosphate (C00119)

Modules:
  Shikimate pathway, phosphoenolpyruvate + erythrose-4P => chorismate (M00022)
  Tryptophan biosynthesis, chorismate => tryptophan (M00023)
  Phenylalanine biosynthesis, chorismate => phenylpyruvate => phenylalanine (M00024)
  Tyrosine biosynthesis, chorismate => HPP => tyrosine (M00025)
  Tyrosine biosynthesis, chorismate => arogenate => tyrosine (M00040)
  Phenylalanine biosynthesis, chorismate => arogenate => phenylalanine (M00910)

Network elements (human):
  Tyrosine biosynthesis (N00700)

Related pathways:
  Glycolysis / Gluconeogenesis (map00010)
  Pentose phosphate pathway (map00030)
  Ubiquinone and other terpenoid-quinone biosynthesis (map00130)
  Tyrosine metabolism (map00350)
  Phenylalanine metabolism (map00360)
  Benzoate degradation (map00362)
  Tryptophan metabolism (map00380)
  Benzoxazinoid biosynthesis (map00402)
  Indole diterpene alkaloid biosynthesis (map00403)
  Staurosporine biosynthesis (map00404)
  Carbon fixation by Calvin cycle (map00710)
  Folate biosynthesis (map00790)
  Indole alkaloid biosynthesis (map00901)
  Phenylpropanoid biosynthesis (map00940)
  Isoquinoline alkaloid biosynthesis (map00950)
  Tropane, piperidine and pyridine alkaloid biosynthesis (map00960)
  Glucosinolate biosynthesis (map00966)
  Biosynthesis of siderophore group nonribosomal peptides (map01053)
  Biosynthesis of enediyne antibiotics (map01059)

Cross-references:
  GO: 0009094 0006571 0000162
